Complex: SCF E3 ubiquitin ligase complex, FBXW2 variant
Organism: Homo sapiens
Complex Portal accession: CPX-7747
Also called: CRL1-FBXW1A complex; SCF E3 ubiquitin ligase complex, FBXW1A variant; SCF-BTRC complex; SCF-FBXW1A complex; CRL-BTRC
Assembly: Heterotetramer

E3 ubiquitin ligase which catalyzes the transfer of ubiquitin from an E2 enzyme to a substrate bound to a substrate receptor by promoting the formation of an isopeptide bond between the Ub carboxy-terminus and specific lysine side chains on the substrate. SCF-FBXW2 target proteins include SKP2 (Q13309) and CTNNB1 (P35222). thus regulating cell cycle progression.

Properties: The cullin protein (CUL1) acts as an assembly factor that provides a scaffold for assembly of a RING box-domain protein (RBX1), the adaptor protein (SKP1) and a substrate receptor. CUL1 consists of an N-terminal helical region that adopts a long stalk-like structure and binds the SKP1-F box protein, and a C-terminal globular domain that binds RBX1. CUL1 binds the SKP1-F box protein complex through the N-terminal portion of its first cullin repeat interacting with both SKP1 and the F-box motif

Gene Ontology: SCF ubiquitin ligase complex (GO:0019005); SCF-dependent proteasomal ubiquitin-dependent protein catabolic process (GO:0031146); regulation of cell cycle process (GO:0010564); ubiquitin binding (GO:0043130); ubiquitin protein ligase activity (GO:0061630)

Components:
RBX1 (E3 ubiquitin-protein ligase RBX1, UniProt P62877), 1 copy
SKP1 (S-phase kinase-associated protein 1, UniProt P63208), 1 copy
CUL1 (Cullin-1, UniProt Q13616), 1 copy
FBXW2 (F-box/WD repeat-containing protein 2, UniProt Q9UKT8), 1 copy

EC: 2.3.2.27
PDB structures: 1LDJ
Evidence: biological system reconstruction evidence based on inference from background scientific knowledge used in manual assertion (ECO:0005547)
References: PMID 15520277, PMID 34445249, PMID 35414786